Left side:
- spermine dialdehyde [spermine dialdehyde(2+)]: CHEBI:180902; formula C10H22N2O2, charge 2; SMILES O=CCC[NH2+]CCCC[NH2+]CCC=O
Right side:
- N-(4-aminobutyl)-3-aminopropanal [(4-ammoniobutyl)(3-oxopropyl)azanium]: CHEBI:183796; formula C7H18N2O, charge 2; SMILES [NH3+]CCCC[NH2+]CCC=O
- acrolein: CHEBI:15368; formula C3H4O, charge 0; SMILES C=CC=O
Reaction SMILES (left to right): O=CCC[NH2+]CCCC[NH2+]CCC=O>>[NH3+]CCCC[NH2+]CCC=O.[H]C(=C)C([H])=O
Status: approved, chemically balanced.

Literature: PMID:2071588

These participants make up RHEA:69156: spermine dialdehyde = N-(4-aminobutyl)-3-aminopropanal + acrolein
